iECD_1391: Purine and Pyrimidine Biosynthesis
Organism: Escherichia coli BL21(DE3)
26 reactions and 22 genes.

- 5-amino-1-(5-phospho-D-ribosyl)imidazole-4-carboxylate <-> 5-phosphoribosyl-5-carboxyaminoimidazole in the cytosol. Phosphoribosylaminoimidazole carboxylase (mutase rxn) (EC 5.4.99.18), encoded by purE [ECD_00473].
- L-Aspartate + Carbamoyl phosphate -> N-Carbamoyl-L-aspartate + H+ + Phosphate in the cytosol. Aspartate carbamoyltransferase (EC 2.1.3.2), encoded by (pyrI [ECD_04112] and pyrB [ECD_04113]) or pyrB [ECD_04113].
- (S)-Dihydroorotate + H2O <-> N-Carbamoyl-L-aspartate + H+ in the cytosol. Dihydroorotase (EC 3.5.2.3), encoded by pyrC [ECD_01058].
- ATP + L-Glutamine + H2O + UTP -> ADP + CTP + L-Glutamate + 2 H+ + Phosphate in the cytosol. CTP synthase (glutamine) (EC 6.3.4.2), encoded by pyrG [ECD_02625].
- (S)-Dihydroorotate + Ubiquinone-8 -> Orotate + Ubiquinol-8 in the cytosol. Dihydoorotic acid dehydrogenase (quinone8), encoded by pyrD [ECD_00949].
- Orotidine 5'-phosphate + Diphosphate <-> Orotate + 5-Phospho-alpha-D-ribose 1-diphosphate in the cytosol. Orotate phosphoribosyltransferase (EC 2.4.2.10), encoded by pyrE [ECD_03499].
- L-Glutamine + H2O + 5-Phospho-alpha-D-ribose 1-diphosphate -> L-Glutamate + Diphosphate + 5-Phospho-beta-D-ribosylamine in the cytosol. Glutamine phosphoribosyldiphosphate amidotransferase (EC 2.4.2.14), encoded by purF [ECD_02237].
- ATP + Glycine + 5-Phospho-beta-D-ribosylamine <-> ADP + N1-(5-Phospho-D-ribosyl)glycinamide + H+ + Phosphate in the cytosol. Phosphoribosylglycinamide synthase (EC 6.3.4.13), encoded by purD [ECD_03882].
- ATP + Formate + N1-(5-Phospho-D-ribosyl)glycinamide -> ADP + N2-Formyl-N1-(5-phospho-D-ribosyl)glycinamide + H+ + Phosphate in the cytosol. GAR transformylase-T (EC 2.1.2.-), encoded by purT [ECD_01820].
- 10-Formyltetrahydrofolate + N1-(5-Phospho-D-ribosyl)glycinamide <-> N2-Formyl-N1-(5-phospho-D-ribosyl)glycinamide + H+ + 5,6,7,8-Tetrahydrofolate in the cytosol. Phosphoribosylglycinamide formyltransferase (EC 2.1.2.2), encoded by purN [ECD_02392].
- ATP + N2-Formyl-N1-(5-phospho-D-ribosyl)glycinamide + L-Glutamine + H2O -> ADP + 2-(Formamido)-N1-(5-phospho-D-ribosyl)acetamidine + L-Glutamate + H+ + Phosphate in the cytosol. Phosphoribosylformylglycinamidine synthase (EC 6.3.5.3), encoded by purL [ECD_02449].
- ATP + 2-(Formamido)-N1-(5-phospho-D-ribosyl)acetamidine -> ADP + 5-amino-1-(5-phospho-D-ribosyl)imidazole + 2 H+ + Phosphate in the cytosol. Phosphoribosylaminoimidazole synthase (EC 6.3.3.1), encoded by purM [ECD_02391].
- 5-amino-1-(5-phospho-D-ribosyl)imidazole + ATP + Bicarbonate -> 5-phosphoribosyl-5-carboxyaminoimidazole + ADP + H+ + Phosphate in the cytosol. Phosphoribosylaminoimidazole carboxylase (EC 6.3.4.18), encoded by purK [ECD_00472].
- 10-Formyltetrahydrofolate + 5-Amino-1-(5-Phospho-D-ribosyl)imidazole-4-carboxamide <-> 5-Formamido-1-(5-phospho-D-ribosyl)imidazole-4-carboxamide + 5,6,7,8-Tetrahydrofolate in the cytosol. Phosphoribosylaminoimidazolecarboxamide formyltransferase (EC 2.1.2.3), encoded by purH [ECD_03883].
- H2O + IMP <-> 5-Formamido-1-(5-phospho-D-ribosyl)imidazole-4-carboxamide in the cytosol. IMP cyclohydrolase (EC 2.1.2.3, 3.5.4.10), encoded by purH [ECD_03883].
- (S)-Dihydroorotate + Menaquinone 8 -> Menaquinol 8 + Orotate in the cytosol. Dihydroorotic acid (menaquinone-8), encoded by pyrD [ECD_00949].
- 5-amino-1-(5-phospho-D-ribosyl)imidazole-4-carboxylate + L-Aspartate + ATP -> (S)-2-[5-Amino-1-(5-phospho-D-ribosyl)imidazole-4-carboxamido]succinate + ADP + H+ + Phosphate in the cytosol. Phosphoribosylaminoimidazolesuccinocarboxamide synthase (EC 6.3.2.6), encoded by purC [ECD_02368].
- (S)-2-[5-Amino-1-(5-phospho-D-ribosyl)imidazole-4-carboxamido]succinate <-> 5-Amino-1-(5-Phospho-D-ribosyl)imidazole-4-carboxamide + Fumarate in the cytosol. Adenylosuccinate lyase (EC 4.3.2.2), encoded by purB [ECD_01129].
- N6-(1,2-Dicarboxyethyl)-AMP <-> AMP + Fumarate in the cytosol. Adenylsuccinate lyase (EC 4.3.2.2), encoded by purB [ECD_01129].
- (S)-Dihydroorotate + Fumarate -> Orotate + Succinate in the cytosol. Fumarate dependent DHORD (EC 1.3.98.1), no gene assigned.
- 5-amino-1-(5-phospho-D-ribosyl)imidazole-4-carboxylate + L-Aspartate + ATP <-> (S)-2-[5-Amino-1-(5-phospho-D-ribosyl)imidazole-4-carboxamido]succinate + ADP + H+ + Phosphate in the cytosol. Phosphoribosylaminoimidazolesuccinocarboxamide synthase (EC 6.3.2.6), encoded by purC [ECD_02368].
- H+ + Orotidine 5'-phosphate -> CO2 + UMP in the cytosol. Orotidine-5'-phosphate decarboxylase (EC 4.1.1.23), encoded by pyrF [ECD_01258].
- L-Aspartate + GTP + IMP -> N6-(1,2-Dicarboxyethyl)-AMP + GDP + 2 H+ + Phosphate in the cytosol. Adenylosuccinate synthase (EC 6.3.4.4), encoded by purA [ECD_04044].
- GMP + 2 H+ + NADPH -> IMP + NADP+ + Ammonium in the cytosol. GMP reductase (EC 1.7.1.7), encoded by guaC [ECD_00104].
- H2O + IMP + NAD+ -> H+ + NADH + Xanthosine 5'-phosphate in the cytosol. IMP dehydrogenase (EC 1.1.1.205), encoded by guaB [ECD_02400].
- ATP + L-Glutamine + H2O + Xanthosine 5'-phosphate -> AMP + L-Glutamate + GMP + 2 H+ + Diphosphate in the cytosol. GMP synthase (EC 6.3.5.2), encoded by guaA [ECD_02399].